melanin biosynthetic gene cluster from Streptomyces griseus subsp. griseus NBRC 13350 (MIBiG BGC0000912)

Organism: Streptomyces griseus subsp. griseus NBRC 13350 (NCBI taxon 455632)
Biosynthetic class: other
Locus: AP009493.1, positions 2884832-2886096
Annotation: completeness unknown, quality questionable.

Compounds
- melanin: C18H10N2O4, 318.0641 Da; SMILES CC1=C2C3=C(C4=CNC5=C(C(=O)C(=O)C(=C45)C3=CN2)C)C(=O)C1=O; database ids pubchem:6325610

Genes, in cluster order
- melC1-2 (SGR_2446, BAG19275.1; 140 aa, + strand): putative tyrosinase co-factor protein. predicted role: biosynthetic; domains melC
- melC2-2 (SGR_2447, BAG19276.1; 274 aa, + strand): putative tyrosinase

References: PMID 18375553, PMID 18364359, PMID 18310036